MNXR145320: Ketol-acid reductoisomerase (2-Acetolactate)

Reaction: (2R,3R)-2,3-dihydroxy-3-methylpentanoate + NADP(+) = H(+) + (S)-2-ethyl-2-hydroxy-3-oxobutanoate + NADPH
Mass and charge balanced.
Compounds:
- (2R,3R)-2,3-dihydroxy-3-methylpentanoate (MNXM1202; chebi:49258), C6H11O4, charge -1, SMILES CC[C@@](C)(O)[C@@H](O)C(=O)[O-]
- NADP(+) (MNXM5; chebi:58349), C21H25N7O17P3, charge -3, SMILES NC(=O)C1=CC=C[N+]([C@@H]2O[C@H](COP(=O)([O-])OP(=O)([O-])OC[C@H]3O[C@@H](N4C=NC5=C4N=CN=C5N)[C@H](OP(=O)([O-])[O-])[C@@H]3O)[C@@H](O)[C@H]2O)=C1
- H(+) (MNXM1; mnx:PROTON), H, charge 1, SMILES [H+]
- (S)-2-ethyl-2-hydroxy-3-oxobutanoate (MNXM726902; chebi:49256), C6H9O4, charge -1, SMILES CC[C@](O)(C(C)=O)C(=O)[O-]
- NADPH (MNXM738702; chebi:57783), C21H26N7O17P3, charge -4, SMILES NC(=O)C1=CN([C@@H]2O[C@H](COP(=O)([O-])OP(=O)([O-])OC[C@H]3O[C@@H](N4C=NC5=C4N=CN=C5N)[C@H](OP(=O)([O-])[O-])[C@@H]3O)[C@@H](O)[C@H]2O)C=CC1
EC numbers: 1.1.1.86 (ketol-acid reductoisomerase (NADP(+)))

The same reaction in each source database:
- BiGG KARA2 (Ketol-acid reductoisomerase (2-Acetolactate)): (R)-2,3-Dihydroxy-3-methylpentanoate + Nicotinamide adenine dinucleotide phosphate = (S)-2-Aceto-2-hydroxybutanoate + H+ + Nicotinamide adenine dinucleotide phosphate - reduced
- BiGG KARA2im (Ketol acid reductoisomerase 2 Aceto 2 hydroxybutanoate mitochondrial): (R)-2,3-Dihydroxy-3-methylpentanoate + Nicotinamide adenine dinucleotide phosphate = (S)-2-Aceto-2-hydroxybutanoate + H+ + Nicotinamide adenine dinucleotide phosphate - reduced
- MetaCyc ACETOOHBUTREDUCTOISOM-RXN: (R)-2,3-dihydroxy-3-methylpentanoate + NADP+ <= H+ + (S)-2-aceto-2-hydroxybutanoate + NADPH
- Rhea 13493: (2R,3R)-2,3-dihydroxy-3-methylpentanoate + NADP(+) = (S)-2-ethyl-2-hydroxy-3-oxobutanoate + NADPH + H(+)
- ModelSEED rxn08764 (ketol-acid reductoisomerase (2-Acetolactate); 2,3-dihydroxy-3-methylvalerate dehydrogenase (isomerizing); KARA2; ketol-acid reductoisomerase (2-Aceto-2-hydroxybutanoate); ketol-acidreductoisomerase-2-Aceto-2-hydroxybutanoate): NADPH + H+ + 2-Aceto-2-hydroxybutanoate = NADP + 2,3-Dihydroxy-3-methylvalerate
- ModelSEED rxn19029 (2,3-dihydroxy-3-methylvalerate dehydrogenase (isomerizing); ACETOOHBUTREDUCTOISOM-RXN.c; ketol-acid reductoisomerase (2-Aceto-2-hydroxybutanoate); ketol-acid reductoisomerase (2-Acetolactate); ketol-acidreductoisomerase-2-Aceto-2-hydroxybutanoate): NADP + 2,3-Dihydroxy-3-methylvalerate = NADPH + H+ + 2-Aceto-2-hydroxybutanoate
- ModelSEED rxn27666 (2,3-dihydroxy-3-methylvalerate dehydrogenase (isomerizing); ACETOOHBUTREDUCTOISOM-RXN.d; ketol-acid reductoisomerase (2-Aceto-2-hydroxybutanoate); ketol-acid reductoisomerase (2-Acetolactate); ketol-acidreductoisomerase-2-Aceto-2-hydroxybutanoate): NADPH + H+ + 2-Aceto-2-hydroxybutanoate = NADP + 2,3-Dihydroxy-3-methylvalerate
- ModelSEED rxn30403 (ketol-acid reductoisomerase (2-Aceto-2-hydroxybutanoate), mitochondrial; 2,3-dihydroxy-3-methylvalerate dehydrogenase (isomerizing); KARA2im; ketol-acid reductoisomerase (2-Aceto-2-hydroxybutanoate); ketol-acid reductoisomerase (2-Acetolactate); ketol-acidreductoisomerase-2-Aceto-2-hydroxybutanoate): NADPH + H+ + 2-Aceto-2-hydroxybutanoate = NADP + 2,3-Dihydroxy-3-methylvalerate
- ModelSEED rxn30595 (ACETOOHBUTREDUCTOISOM-RXN; 2,3-dihydroxy-3-methylvalerate dehydrogenase (isomerizing); ketol-acid reductoisomerase (2-Aceto-2-hydroxybutanoate); ketol-acid reductoisomerase (2-Acetolactate); ketol-acidreductoisomerase-2-Aceto-2-hydroxybutanoate; reac_141): NADPH + H+ + 2-Aceto-2-hydroxybutanoate = NADP + 2,3-Dihydroxy-3-methylvalerate
- VMH KARA2: Nicotinamide adenine dinucleotide phosphate - reduced + h + (S)-2-Aceto-2-hydroxybutanoate => Nicotinamide adenine dinucleotide phosphate + (R)-2,3-Dihydroxy-3-methylpentanoate
